Category: Thyroid tumors
Organism: Homo sapiens
Source: UniProt tissue, tissue

Members (4):
- DCUN1D1, HEMGN, MYCN, MYCNOS